Pathway: fatty acid biosynthesis
Organism: Syntrophobacter fumaroxidans (strain DSM 10017 / MPOB)

Class: Lipid metabolism

Member: Acyl carrier protein, gene acpP (Sfum_3460), UniProt A0LNX9
  Location: Cytoplasm
  Function: Carrier of the growing fatty acid chain in fatty acid biosynthesis.
  Evidence for the pathway: by sequence model
